Organism: Plasmodium falciparum 3D7
Source: Malaria Parasite Metabolic Pathways (MPMP)

Proteins in the map:
- PF3D7_0708400: heat shock protein 90
- PF3D7_0818900: PfHsp70-1
- PF3D7_0827900: protein disulfide isomerase
- PF3D7_0608800: ornithine aminotransferase
- PF3D7_1462800: glyceraldehyde-3-phosphate dehydrogenase
- PF3D7_1343000: phosphoethanolamine N-methyltransferase
- PF3D7_1444300: 1-acyl-sn-glycerol-3-phosphate acyltransferase, putative
- PF3D7_1306400: 26S protease regulatory subunit 10B, putative; 26S proteasome AAA-ATPase subunit RPT4, putative
- PF3D7_1466300: 26S proteasome regulatory subunit RPN2, putative
- PF3D7_1465900: 40S ribosomal protein S3
- PF3D7_1103100: 60S acidic ribosomal protein P1, putative
- PF3D7_0814000: 60S ribosomal protein L13-2, putative
- PF3D7_0516900: 60S ribosomal protein L2
- PF3D7_0312800: 60S ribosomal protein L26, putative
- PF3D7_1460700: 60S ribosomal protein L27
- PF3D7_0611700: 60S ribosomal protein L39
- PF3D7_1020900: ADP-ribosylation factor 1
- PF3D7_1149000
- PF3D7_0709300: mediator of RNA polymerase II transcription subunit 14, putative
- PF3D7_1121600: parasitophorous vacuole membrane antigen QF 116 exported protein 1 circumsporozoite-related antigen
- PF3D7_0816600: chaperone protein ClpB1
- PF3D7_0813200: CS domain protein, putative
- PF3D7_1324800: dihydrofolate synthase/folylpolyglutamate synthase
- PF3D7_0625300
- PF3D7_0803400
- PF3D7_1360700: E3 SUMO-protein ligase PIAS, putative
- PF3D7_0532100
- PF3D7_1108600: endoplasmic reticulum-resident calcium binding protein
- PF3D7_1222300: endoplasmin, putative
- PF3D7_1240600
- PF3D7_0718100: exported serine/threonine protein kinase
- PF3D7_0110200: FAD-linked sulfhydryl oxidase ERV1, putative
- PF3D7_1214100: GPI ethanolamine phosphate transferase 3, putative
- PF3D7_1224000: GTP cyclohydrolase I
- PF3D7_0904000
- PF3D7_1117700: GTP-binding nuclear protein RAN/TC4
- PF3D7_0917900: PfHsp70-2
- PF3D7_0831700: PfHsp70-x
- PF3D7_1008000: histone deacetylase 2
- PF3D7_0617800: histone H2A
- PF3D7_1105100
- PF3D7_1023400: HORMA domain protein, putative
- PF3D7_1316100: inositol polyphosphate kinase, putative
- PF3D7_0509200: leucine-rich repeat protein
- PF3D7_0220000: liver stage antigen 3
- PF3D7_1229400: macrophage migration inhibitory factor
- PF3D7_1228600: merozoite surface protein 9
- PF3D7_0623100: nuclear polyadenylated rna-binding protein nab2
- PF3D7_0310400
- PF3D7_0419900: phosphatidylinositol 4-kinase, putative
- PF3D7_1141400: phosphatidylinositol N-acetylglucosaminyltransferase subunit H, putative
- PF3D7_0720700: phosphoinositide-binding protein px1
- PF3D7_1107300: polyadenylate-binding protein-interacting protein 1, putative
- PF3D7_1231600: pre-mRNA-splicing factor ATP-dependent RNA helicase PRP2, putative
- PF3D7_0610100: pre-mRNA-splicing factor SLU7, putative
- PF3D7_1356900: protein kinase 5
- PF3D7_0724600: protein kinase, putative
- PF3D7_0932100: protein MAM3, putative
- PF3D7_1346100: protein transport protein SEC61 subunit alpha
- PF3D7_1116200: pyridoxine biosynthesis protein PDX2
- PF3D7_0919900: regulator of chromosome condensation, putative
- PF3D7_1366400: rhoptry protein RHOP148
- PF3D7_1032000: ribosome maturation factor RimM, putative
- PF3D7_0319500: RNA-binding protein, putative
- PF3D7_0520900: S-adenosyl-L-homocysteine hydrolase adenosylhomocysteinase
- PF3D7_0207500: serine repeat antigen 6
- PF3D7_0107600: eukaryotic translation initiation factor 2-alpha kinase 2
- PF3D7_1457000: signal peptide peptidase
- PF3D7_1130700: structural maintenance of chromosomes protein 1, putative
- PF3D7_1342300: tetratricopeptide repeat protein, putative
- PF3D7_1249800
- PF3D7_0613800
- PF3D7_1342900: ap2 domain transcription factor ap2-hs
- PF3D7_0516600: translation initiation factor IF-2 sporozoite surface antigen MB2
- PF3D7_1308800: tyrosine recombinase
- PF3D7_0815800: vacuolar protein sorting-associated protein 9, putative
- PF3D7_1205500: zinc finger protein, putative
- PF3D7_0420000: zinc finger protein, putative
- PF3D7_0503000: 50S ribosomal protein L28, apicoplast, putative
- PF3D7_1139700: adrenodoxin reductase, putative
- PF3D7_1234700: upregulated in late gametocytes ULG8; CPW-WPC family protein
- PF3D7_1417300: autophagy-related protein 4, putative cysteine protease ATG4, putative
- PF3D7_0513600
- PF3D7_0404700: dipeptidyl aminopeptidase 3
- PF3D7_1200100: erythrocyte membrane protein 1, PfEMP1
- PF3D7_1113700: glyoxalase I
- PF3D7_0628100: hect domain-containing protein 1, putative
- PF3D7_1367500: NADH-cytochrome b5 reductase, putative
- PF3D7_1107700: pescadillo homolog
- PF3D7_1220100: pre-mRNA-processing factor 17, putative
- PF3D7_1364300: pre-mRNA-splicing factor ATP-dependent RNA helicase PRP16
- PF3D7_1106800: pseudo-tyrosine kinase-like protein
- PF3D7_1244200
- PF3D7_0407300: transcription factor, putative
- PF3D7_1322100: set domain-containing protein 2
- mal_mito_2: COX 1 cytochrome c oxidase subunit I

The pathway described above is: Interactome of the Ser/Thr Protein Phosphatase type 1

Category: Biochemistry > Post-translational - Single amino acid modification
